Pathway: L-cysteine biosynthesis
Organism: Staphylococcus aureus (strain MSSA476)

Class: Amino-acid biosynthesis

Sub-pathway: L-cysteine from L-serine
Step 1 of 2: Serine acetyltransferase, gene cysE (SAS0486), UniProt Q6GBV9, EC 2.3.1.30
  L-serine + acetyl-CoA = O-acetyl-L-serine + CoA [RHEA:24560]
  Location: Cytoplasm
Step 2 of 2: Cysteine synthase, gene cysK (SAS0470), UniProt Q6GBX5, EC 2.5.1.47
  O-acetyl-L-serine + hydrogen sulfide = L-cysteine + acetate [RHEA:14829]
  Cofactors: pyridoxal 5'-phosphate
